Crosstalk between Wnt, Notch, and JAK-STAT signaling pathways
Potential Role of JAK-STAT Signaling Pathway in the Neurogenic-to-Gliogenic Shift in Down Syndrome Brain. Han-Chung Lee, et al. Neural Plast. 2016;2016:7434191. PMC4737457, F4

Crosstalk between Wnt, Notch, and JAK-STAT signaling pathways. Wnt signaling activates Ngn1, which then binds p300/CBP coactivator proteins to promote neuronal differentiation. Ngn1 competes with STAT3 to inhibit gliogenesis during neurogenic phases. During gliogenesis, the STAT3 transcription factor is activated through phosphorylation by JAKs. The active form of STAT3 binds the p300/CBP coactivator proteins and promotes gliogenesis. Notch signaling activates gliogenic genes; HES inhibits neurogenesis via inhibition of proneural genes. At the same time, RBP-Jκ is also activated to promote gliogenesis. RBP-Jκ binds a repressive cofactor protein, termed nuclear receptor corepressor, to suppress gliogenic genes and inhibit glial cell differentiation when the JAK-STAT pathway is not activated.

Text mining of the figure suggests these Homo sapiens genes: BMP2, STAT3, RBPJ
